# 4-hydroxy-5-phenyltetrahydro-1,3-oxazin-2-one:NAD+ oxidoreductase
KEGG reaction R08310

Equation
4-Hydroxy-5-phenyltetrahydro-1,3-oxazin-2-one + NAD+ <=> 5-Phenyl-1,3-oxazinane-2,4-dione + NADH + H+

Compounds
* NAD+ (C00003, C21H28N7O14P2)
* NADH (C00004, C21H29N7O14P2)
* H+ (C00080, H)
* 4-Hydroxy-5-phenyltetrahydro-1,3-oxazin-2-one (C16595, C10H11NO3)
* 5-Phenyl-1,3-oxazinane-2,4-dione (C16596, C10H9NO3)

Substrate-product pairs
* NAD+ / NADH (RC00001)
* 4-Hydroxy-5-phenyltetrahydro-1,3-oxazin-2-one / 5-Phenyl-1,3-oxazinane-2,4-dione (RC02273)

Pathways
* Drug metabolism - cytochrome P450 (map00982)

Enzymes
* alcohol dehydrogenase (EC 1.1.1.1)

Orthologs
* alcohol dehydrogenase (ADH, K00001): Arabidopsis AT1G32780, AT1G64710, AT5G24760
* S-(hydroxymethyl)glutathione dehydrogenase / alcohol dehydrogenase (frmA, ADH5, K00121): human ADH5; budding yeast SFA1; Arabidopsis AT1G22430, AT1G22440, AT4G22110, AT5G42250, HOT5; E. coli frmA
* alcohol dehydrogenase 1/7 (ADH1_7, K13951): human ADH1A, ADH1B, ADH1C, ADH7
* alcohol dehydrogenase 6 (ADH6, K13952): human ADH6
* alcohol dehydrogenase, propanol-preferring (adhP, K13953): budding yeast ADH5, ADH3, ADH2, ADH1; E. coli adhP
* alcohol dehydrogenase 4 (ADH4, K13980): human ADH4
